Pathway figure: Proposed interconnection between PE synthesis and conversion (PL interconversion triad) during LD biosynthesis
Paper: Sequential Synthesis and Methylation of Phosphatidylethanolamine Promote Lipid Droplet Biosynthesis and Stability in Tissue Culture and in Vivo. Gerd Hörl, et al. J Biol Chem. 2011 May 13;286(19):17338-17350. PMC3089575, F8
Candidate Homo sapiens genes, from OCR of the figure and alias matching: TG, PEMT, PC, PSD
Candidate Mus musculus genes, from OCR of the figure and alias matching: Tg, pl, Pemt, pc, Psd, Ps

Caption: Proposed interconnection between PE synthesis and conversion (PL interconversion triad) during LD biosynthesis. PE represent conically shaped PL molecules and are required for initiation of membrane curvatures in LD sprouts from the outer ER monolayer during early adipogenesis. Compartmentalization of PE produced via the CDP-ethanolamine pathway (i.e. ER resident) results in unavailability of PE for further conversion by the enzyme PEMT during LD biosynthesis. Rather, PE is preferentially produced via PS at onset of differentiation (1, PE synthesis phase; upper panel). This PSS1-mediated reaction requires serine and ER resident PC as substrates. PS is then translocated to mitochondria, where it is decarboxylated by PSD, resulting in PE. This concerted action of PSS1/PSD shifts PE into the MAM/LD compartment, which allows subsequent methylation by PEMT (2, PE conversion phase; lower panel). The resulting serine-derived PC is finally a component of the LD monolayer. In the absence of PEMT from mouse adipose tissue, the PSS1 pathways is attenuated. CT, CTP:phosphocholine cytidylyltransferase; DAG, diacylglycerol; EA, ethanolamine; ET, CTP:phosphoethanolamine cytidylyltransferase; SS1, phosphatidylserine synthase-1.
